riboflavin, FMN and FAD biosynthesis
GO-CAM causal activity model. Organism: Saccharomyces cerevisiae S288C.
Gene products: FAD1, FMN1, RIB1, RIB2, RIB3, RIB4, RIB5, RIB7

Steps, upstream to downstream:
1. GTP cyclohydrolase II activity, enabled by RIB1 [GO_REF:0000123]
   water + GTP(4-) => hydron + formate + 2,5-diamino-4-hydroxy-6-(5-phosphoribosylamino)pyrimidine + diphosphoric acid [GO_REF:0000123]
   occurs in: cytosol [GO_REF:0000123]
   part of: flavin-containing compound biosynthetic process [GO_REF:0000123]
   provides input for step 3 (RIB7 5-amino-6-(5-phosphoribosylamino)uracil reductase activity) [GO_REF:0000123]; step 2 (RIB7 5-amino-6-(5-phosphoribosylamino)uracil reductase activity) [GO_REF:0000123]
2. 5-amino-6-(5-phosphoribosylamino)uracil reductase activity, enabled by RIB7 [GO_REF:0000123]
   2,5-diamino-4-hydroxy-6-(5-phosphoribosylamino)pyrimidine => 2,5-diamino-6-(1-D-ribitylamino)pyrimidin-4(3H)-one 5'-phosphate(2-) [GO_REF:0000123]
   occurs in: cytosol [GO_REF:0000123]
   part of: flavin-containing compound biosynthetic process [GO_REF:0000123]
   provides input for step 4 (RIB2 activity) [GO_REF:0000123]
3. 5-amino-6-(5-phosphoribosylamino)uracil reductase activity, enabled by RIB7
   hydron + 2,5-diamino-4-hydroxy-6-(5-phosphoribosylamino)pyrimidine + NADH(2-) => NAD(1-) + 2,5-diamino-6-(1-D-ribitylamino)pyrimidin-4(3H)-one 5'-phosphate(2-) [GO_REF:0000123]
   occurs in: cytosol [GO_REF:0000123]
   part of: flavin-containing compound biosynthetic process [GO_REF:0000123]
4. activity of RIB2 [GO_REF:0000123]
   2,5-diamino-6-(1-D-ribitylamino)pyrimidin-4(3H)-one 5'-phosphate(2-) => 5-amino-6-(D-ribitylamino)uracil [GO_REF:0000123]
   occurs in: cytosol [GO_REF:0000123]
   part of: flavin-containing compound biosynthetic process [GO_REF:0000123]
   provides input for step 8 (RIB4 6,7-dimethyl-8-ribityllumazine synthase activity) [GO_REF:0000123]
5. 
   water + hydron + 2,5-diamino-6-(1-D-ribitylamino)pyrimidin-4(3H)-one 5'-phosphate(2-) => ammonium + 5-amino-6-(5-phosphoribitylamino)uracil(2-) [GO_REF:0000123]
   occurs in: cytosol [GO_REF:0000123]
   part of: flavin-containing compound biosynthetic process [GO_REF:0000123]
6. 
   water + 5-amino-6-(5-phosphoribitylamino)uracil(2-) => 5-amino-6-(D-ribitylamino)uracil + hydrogenphosphate [GO_REF:0000123]
   occurs in: cytosol [GO_REF:0000123]
   part of: flavin-containing compound biosynthetic process [GO_REF:0000123]
7. 3,4-dihydroxy-2-butanone-4-phosphate synthase activity, enabled by RIB3 [GO_REF:0000123]
   D-ribulose 5-phosphate(2-) => hydron + formate + 2-hydroxy-3-oxobutyl phosphate [GO_REF:0000123]
   occurs in: cytosol [GO_REF:0000123]
   part of: flavin-containing compound biosynthetic process [GO_REF:0000123]
   provides input for step 8 (RIB4 6,7-dimethyl-8-ribityllumazine synthase activity) [GO_REF:0000123]
8. 6,7-dimethyl-8-ribityllumazine synthase activity, enabled by RIB4 [GO_REF:0000123]
   5-amino-6-(D-ribitylamino)uracil + 2-hydroxy-3-oxobutyl phosphate => water + hydron + hydrogenphosphate + 6,7-dimethyl-8-(1-D-ribityl)lumazine(1-) [GO_REF:0000123]
   occurs in: cytosol [GO_REF:0000123]
   part of: flavin-containing compound biosynthetic process [GO_REF:0000123]
   provides input for step 9 (RIB5 riboflavin synthase activity) [GO_REF:0000123]
9. riboflavin synthase activity, enabled by RIB5 [GO_REF:0000123]
   hydron + 6,7-dimethyl-8-(1-D-ribityl)lumazine(1-) => 5-amino-6-(D-ribitylamino)uracil + riboflavin(1-) [GO_REF:0000123]
   occurs in: cytosol [GO_REF:0000123]
   part of: flavin-containing compound biosynthetic process [GO_REF:0000123]
   provides input for step 10 (FMN1 riboflavin kinase activity) [GO_REF:0000123]
10. riboflavin kinase activity, enabled by FMN1 [GO_REF:0000123]
   ATP(4-) + riboflavin(1-) => hydron + ADP(3-) + FMN(3-) [GO_REF:0000123]
   occurs in: cytosol [GO_REF:0000123]
   part of: flavin-containing compound biosynthetic process [GO_REF:0000123]
   provides input for step 11 (FAD1 FMN adenylyltransferase activity) [GO_REF:0000123]
11. FMN adenylyltransferase activity, enabled by FAD1 [GO_REF:0000123]
   hydron + ATP(4-) + FMN(3-) => diphosphoric acid + FAD(3-) [GO_REF:0000123]
   occurs in: cytosol [GO_REF:0000123]
   part of: flavin-containing compound biosynthetic process [GO_REF:0000123]